PDE7A-PRKCA complex
Homo sapiens, CORUM

PDE7A is expressed in human B-lymphocytes and is up-regulated by elevation of intracellular cAMP (PMID: 11812656). It was found to interact with protein kinase C alpha (PRKCA), a member of the protein kinase C family of serine-threonine-specific protein kinases, that is involved in regulation of cell proliferation, apoptosis, differentiation, migration, cardiac hypertrophy, and inflammation (PMID: 33961781, 28120175).

Functions: 3',5'-cyclic-AMP phosphodiesterase activity; protein kinase C binding
Drugs: Dipyridamole has a non-selective inhibitory effect on PDE7 activity (PMID: 36268188).
Cell line: HCT116 cells
Purification: far western blotting; mass spectrometry studies of complexes; flag tag
Reference: PMID 33961781

Subunits (2):
- PDE7A (phosphodiesterase 7A): High affinity 3',5'-cyclic-AMP phosphodiesterase 7A
- PRKCA (protein kinase C alpha): Protein kinase C alpha type
